Proposed T
Innate recognition of Toxoplasma gondii in humans involves a mechanism distinct from that utilized by rodents. Alan Sher, et al. Cell Mol Immunol. 2017 Jan;14(1):36-42. PMC5214937, F2

Proposed T. gondii sensing mechanism(s) utilized by human monocytes. Although T. gondii tachyzoites can infect host cells either actively by invasion or passively by being phagocytized, only the latter process results in proinflammatory cytokine secretion by human myeloid cells. Once the live parasite has been engulfed (1), endosomal acidification and recruitment of lysosomes to the phagosomes leads to the degradation of the parasite (2). Released parasite molecules may be recognized either by PRR-contacting endosomes trafficking to the phagolysosome (3a) or by PRR in the cytosol detecting parasite components leaked from the phagosome (3b). In the scenario/model indicated in 3a, T. gondii DNA and RNA interaction with endosomal TLR will activate the canonical NF-κB signaling pathway and trigger TNFα and IL-12 production. In the scenario/model shown in 3b, as a consequence of phagolysosome leakage, parasite RNA is recognized by cytosolic RLR, such as RIG-I or MDA-5, which signals through the MAVS-dependent pathway to promote secretion of these cytokines.

Candidate Homo sapiens genes, from OCR of the figure and alias matching: TLR8, TLR9, TLR3, MAVS, MYD88
